psychrophilin biosynthetic gene cluster (FunBGCs FBGC00521)

Organism: Penicillium sp. YT-2016
Core enzymes: NRPS, NRPS

Genes, in cluster order
- psyA (AMQ36132.1; 2179 aa, +): nonribosomal peptide synthetase PsyA
- psyB (AMQ36133.1; 503 aa, -): cytochrome P450 monooxygenase PsyB
- psyC (AMQ36134.1; 1342 aa, +): nonribosomal peptide synthetase PsyC

References: PMID 26956794, doi:10.1038/ja.2016.33